JSRP1 (Homo sapiens): relations recorded in Comparative Toxicogenomics Database

JSRP1 is affected by 2-methylcholine [PMID 21179406]; Arsenic [PMID 25304211]; Copper [PMID 24690739]; Cuprizon [PMID 34122009]; Resveratrol [PMID 23557933]; acrylamide [PMID 32763439]; all-trans-retinoic acid [PMID 23724009]; aristolochic acid A [PMID 33212167]; beauvericin [PMID 32407736]; benzatropine [PMID 34122009]; bisphenol A [PMID 31601247]; cannabidiol [PMID 34122009]; clozapine [PMID 34122009]; curcumin [PMID 17198877]; disulfiram [PMID 24690739]; enniatin [PMID 32407736]; fulvestrant [PMID 31601247]; lead(0) [PMID 19921347]; valproic acid [PMID 29154799].